Organism: Comamonadaceae
Source: RegPrecise 3
Regulator type: RNA regulatory element
Genomes: Acidovorax sp. JS42 (1 genes); Delftia acidovorans SPH-1 (1 genes); Comamonas testosteroni KF-1 (1 genes); Variovorax paradoxus S110 (1 genes)

Regulated gene orthologs, most conserved first:
- ribH2 (6,7-dimethyl-8-ribityllumazine synthase (EC 2.5.1.9)): 3 of 4 genomes (Daci_2196, CtesDRAFT_2527, Vapar_1854)
- ribB (3,4-dihydroxy-2-butanone 4-phosphate synthase): 1 of 4 genomes (Ajs_2261)

Regulog: FMN - Comamonadaceae
Biological process: Riboflavin biosynthesis
Effector: Flavin mononucleotide
Regulator family: RF00050
